WDR13
Organism: Homo sapiens
Identifier: Q9H1Z4
Protein name: WD repeat-containing protein 13

Regulation collected from pathway and interaction resources:
TGFBR1 (TGF-beta receptor type-1) acts on WDR13 [HPRD, PhosphoPoint; PMID 15761153]
AR (Androgen receptor) regulates transcription of WDR13 [HTRIdb; PMID 20610535]

Intercellular roles and location: intracellular